Pathway figure: Identification of genes involved in verazine biosynthesis in Veratrum grandiflorum and their heterologous production in Saccharomyces cerevisiae
Paper: Identification of genes involved in verazine biosynthesis in Veratrum grandiflorum and their heterologous production in Saccharomyces cerevisiae. Kaiyun Hong, et al. BMC Plant Biol. 2025;25(NA). PMC12224848, F2

Caption: The biosynthetic pathway of verazine in yeast
